SUGP2 (SURP and G patch domain containing 2)
Signalling relations curated in SPIKE. Organism: Homo sapiens.

Upstream: ATR regulates (effect not stated) SUGP2 by phosphorylation. Stokes et al (Comb Lab) [Stokes 2007, PMID 18077418]
Upstream: ATM regulates (effect not stated) SUGP2 by phosphorylation [Matsuoka 2007, PMID 17525332]
Interacts with: ATXN1 (IP) [PMID 16713569]